(IR,2R)-2-(4'-(3-phenyl-ureido)-biphenyl-4-carbonyl)cyclopentanecarboxylic acid
Homo sapiens, Comparative Toxicogenomics Database, MeSH C542909

Effects on cell and tissue processes:
- (IR,2R)-2-(4'-(3-phenyl-ureido)-biphenyl-4-carbonyl)cyclopentanecarboxylic acid affects lipid biosynthetic process, in Bronchi, Epithelial Cells, Cell Line, Transformed (PMID 36106344)
- [(IR,2R)-2-(4'-(3-phenyl-ureido)-biphenyl-4-carbonyl)cyclopentanecarboxylic acid affects lipid biosynthetic process] which results in decreased abundance of Triglycerides, in Bronchi, Epithelial Cells, Cell Line, Transformed (PMID 36106344)
- (IR,2R)-2-(4'-(3-phenyl-ureido)-biphenyl-4-carbonyl)cyclopentanecarboxylic acid inhibits the reaction [[2-chloroethyl ethyl sulfide affects lipid biosynthetic process] which results in increased abundance of Triglycerides], in Bronchi, Epithelial Cells, Cell Line, Transformed (PMID 36106344)
